Caption: Sequential process of amyloid precursor protein (APP) metabolism and production of amyloid beta species. Transmembrane APP is cleaved by α-secretase followed by γ-secretase to produce non-toxic amyloid species (non-amyloidogenic pathway, left blue thick arrow), while, through the amyloidogenic pathway (right red thick arrow), toxic Aβ species are generated by β-and γ-secretase. The toxic Aβ species including Aβ1-42 and Aβ1-40 are easily aggregated and produce highly toxic Aβ oligomers. Both processes produce soluble ectodomains [soluble APPα (sAPPα) and sAPPβ] and identical intracellular C-terminal fragment of APP (AICD). RAGE and LRP-1 located in bloodbrain barrier (BBB) are involved in the transport of the Ab between the brain and peripheral blood.
Paper: Role of Cerebrospinal Fluid Biomarkers in Clinical Trials for Alzheimer's Disease Modifying Therapies. Ju-Hee Kang, et al. Korean J Physiol Pharmacol. 2014 Dec;18(6):447-456. PMC4296032, F2
Pathway figure: Sequential process of amyloid precursor protein (APP) metabolism and production of amyloid beta species
